ASCC1: innate immunity interactions
Curated in InnateDB. Organism: Homo sapiens.

ASCC1 interacts with Stat3 (physical association). pull down, epithelial cell, embryonic kidney cell line, PMID 24013128